Organism: Staphylococcus aureus (strain MW2)

Sub-pathway: L-glutamate 5-semialdehyde from L-ornithine
Step 1 of 1: Ornithine aminotransferase 1, gene rocD1 (MW0159), UniProt Q8NYM5, EC 2.6.1.13
  a 2-oxocarboxylate + L-ornithine = L-glutamate 5-semialdehyde + an L-alpha-amino acid [RHEA:13877]
  Cofactors: pyridoxal 5'-phosphate
  Location: Cytoplasm
  Evidence for the pathway: by sequence model
Step 1 of 1: Ornithine aminotransferase 2, gene rocD2 (MW0839), UniProt P60299, EC 2.6.1.13
  a 2-oxocarboxylate + L-ornithine = L-glutamate 5-semialdehyde + an L-alpha-amino acid [RHEA:13877]
  Cofactors: pyridoxal 5'-phosphate
  Location: Cytoplasm
  Evidence for the pathway: by sequence model

Sub-pathway: L-proline from L-glutamate 5-semialdehyde
Step 1 of 1: Pyrroline-5-carboxylate reductase, gene proC (MW1457), UniProt Q7A0U1, EC 1.5.1.2
  L-proline + NADP(+) = (S)-1-pyrroline-5-carboxylate + NADPH + 2 H(+) [RHEA:14109]
  L-proline + NAD(+) = (S)-1-pyrroline-5-carboxylate + NADH + 2 H(+) [RHEA:14105]
  Location: Cytoplasm
  Function: Catalyzes the reduction of 1-pyrroline-5-carboxylate (PCA) to L-proline.
  Evidence for the pathway: by sequence model

Pathway: L-proline biosynthesis (amino-acid biosynthesis) in Staphylococcus aureus (strain MW2).
